Transport reactions in Mesomycoplasma hyopneumoniae
Subsystem of Kamminga2017 - Metabolic model of Mycoplasma hyopneumoniae growth (BioModels MODEL1704250001), a genome-scale metabolic model of Mesomycoplasma hyopneumoniae. It holds 53 reactions and 27 genes.

reaction | equation | compartment | EC | gene rule | PMID
TRANS-RXN-168 | phosphoenolpyruvate [cytoplasm] + D-mannose [extracellular] -> alpha-D-mannose-6-phosphate [cytoplasm] + pyruvate [cytoplasm] | several | - | G18KM-1248 | -
RXN18KM-3 | phosphoenolpyruvate [cytoplasm] + L-serine [extracellular] <-> pyruvate [cytoplasm] + 3-phospho-L-serine [cytoplasm] | several | - | G18KM-785 | -
ATPSYN-RXN | H2O [cytoplasm] + 3 H+ [cytoplasm] + ATP [cytoplasm] <-> 4 H+ [extracellular] + ADP [cytoplasm] + phosphate [cytoplasm] | several | - | (G18KM-900) or (G18KM-899) or (G18KM-1234 and G18KM-1235 and G18KM-901 and G18KM-902 and G18KM-903 and G18KM-904 and G18KM-905 and G18KM-906) | -
TRANS-RXN-104 | H+ [extracellular] + (S)-lactate [extracellular] -> H+ [cytoplasm] + (S)-lactate [cytoplasm] | several | - | - | -
RXN18KM-2 | D-fructose [extracellular] + phosphoenolpyruvate [cytoplasm] -> fructose-1-phosphate [cytoplasm] + pyruvate [cytoplasm] | several | - | G18KM-1248 | -
RXN0-2461 | phosphoenolpyruvate [cytoplasm] + L-ascorbate [extracellular] -> L-ascorbate-6-phosphate [cytoplasm] + pyruvate [cytoplasm] | several | - | G18KM-1367 and G18KM-1368 and G18KM-1369 | -
3.6.3.20-RXN | H2O [cytoplasm] + ATP [cytoplasm] + sn-glycerol-3-phosphate [extracellular] <-> sn-glycerol-3-phosphate [cytoplasm] + ADP [cytoplasm] + H+ [cytoplasm] + phosphate [cytoplasm] | several | - | G18KM-1362 and G18KM-1363 and G18KM-1364 | -
TRANS-RXN-156 | phosphoenolpyruvate [cytoplasm] + D-mannitol [extracellular] -> mannitol-1-phosphate [cytoplasm] + pyruvate [cytoplasm] | several | - | G18KM-729 and G18KM-731 | -
3.6.3.17-RXN | H2O [cytoplasm] + D-ribose [extracellular] + ATP [cytoplasm] <-> D-ribose [cytoplasm] + ADP [cytoplasm] + H+ [cytoplasm] + phosphate [cytoplasm] | several | - | G18KM-1008 and G18KM-1009 and G18KM-1010 | -
TRANS-RXN-131 | glycerol [extracellular] -> glycerol [cytoplasm] | several | - | G18KM-1352 | -
RXN37-15 | phosphoenolpyruvate [cytoplasm] + D-glucose [extracellular] -> D-glucose-6-phosphate [cytoplasm] + pyruvate [cytoplasm] | several | - | G18KM-786 | -
TRANS-RXN18KM-6 | chromate [extracellular] -> chromate [cytoplasm] | several | - | (G18KM-1095) or (G18KM-1096) | -
transport_alanine | H2O [cytoplasm] + ATP [cytoplasm] + LALPHAALANINE [extracellular] -> ADP [cytoplasm] + H+ [cytoplasm] + phosphate [cytoplasm] + L-alanine [cytoplasm] | several | - | - | -
transport_arginine | H2O [cytoplasm] + ATP [cytoplasm] + L-Arginine [extracellular] -> ADP [cytoplasm] + H+ [cytoplasm] + phosphate [cytoplasm] + L-arginine [cytoplasm] | several | - | - | -
transport_L-asparagine | H2O [cytoplasm] + ATP [cytoplasm] + L-Asparagine [extracellular] -> ADP [cytoplasm] + H+ [cytoplasm] + L-asparagine [cytoplasm] + phosphate [cytoplasm] | several | - | - | -
transport_L-aspartate | H2O [cytoplasm] + ATP [cytoplasm] + LASPARTATE [extracellular] -> ADP [cytoplasm] + H+ [cytoplasm] + L-aspartate [cytoplasm] + phosphate [cytoplasm] | several | - | - | -
transport_L-cysteine | H2O [cytoplasm] + ATP [cytoplasm] + L-Cysteine [extracellular] -> ADP [cytoplasm] + H+ [cytoplasm] + L-cysteine [cytoplasm] + phosphate [cytoplasm] | several | - | - | -
transport_L-glutamate | H2O [cytoplasm] + ATP [cytoplasm] + L-Glutamate [extracellular] -> L-glutamate [cytoplasm] + ADP [cytoplasm] + H+ [cytoplasm] + phosphate [cytoplasm] | several | - | - | -
transport_L-glutamine | H2O [cytoplasm] + ATP [cytoplasm] + L-Glutamine [extracellular] -> L-glutamine [cytoplasm] + ADP [cytoplasm] + H+ [cytoplasm] + phosphate [cytoplasm] | several | - | - | -
transport_L-glycine | H2O [cytoplasm] + ATP [cytoplasm] + Glycine [extracellular] -> glycine [cytoplasm] + ADP [cytoplasm] + H+ [cytoplasm] + phosphate [cytoplasm] | several | - | - | -
transport_L-histidine | H2O [cytoplasm] + ATP [cytoplasm] + L-Histidine [extracellular] -> L-histidine [cytoplasm] + ADP [cytoplasm] + H+ [cytoplasm] + phosphate [cytoplasm] | several | - | - | -
transport_L-isoleucine | H2O [cytoplasm] + ATP [cytoplasm] + L-Isoleucine [extracellular] -> ADP [cytoplasm] + H+ [cytoplasm] + phosphate [cytoplasm] + L-isoleucine [cytoplasm] | several | - | - | -
transport_L-leucine | H2O [cytoplasm] + ATP [cytoplasm] + L-Leucine [extracellular] -> ADP [cytoplasm] + H+ [cytoplasm] + phosphate [cytoplasm] + L-leucine [cytoplasm] | several | - | - | -
transport_L-lysine | H2O [cytoplasm] + ATP [cytoplasm] + L-Lysine [extracellular] -> ADP [cytoplasm] + H+ [cytoplasm] + phosphate [cytoplasm] + L-lysine [cytoplasm] | several | - | - | -
transport_L-methionine | H2O [cytoplasm] + ATP [cytoplasm] + L-Methionine [extracellular] -> ADP [cytoplasm] + H+ [cytoplasm] + L-methionine [cytoplasm] + phosphate [cytoplasm] | several | - | - | -
transport_L-phenylalanine | H2O [cytoplasm] + ATP [cytoplasm] + L-Phenylalanine [extracellular] -> ADP [cytoplasm] + H+ [cytoplasm] + L-phenylalanine [cytoplasm] + phosphate [cytoplasm] | several | - | - | -
transport_L-proline | H2O [cytoplasm] + ATP [cytoplasm] + L-Proline [extracellular] -> ADP [cytoplasm] + L-proline [cytoplasm] + H+ [cytoplasm] + phosphate [cytoplasm] | several | - | - | -
transport_L-serine | H2O [cytoplasm] + ATP [cytoplasm] + L-serine [extracellular] -> ADP [cytoplasm] + H+ [cytoplasm] + L-serine [cytoplasm] + phosphate [cytoplasm] | several | - | - | -
transport_L-threonine | H2O [cytoplasm] + ATP [cytoplasm] + L-Threonine [extracellular] -> ADP [cytoplasm] + H+ [cytoplasm] + L-threonine [cytoplasm] + phosphate [cytoplasm] | several | - | - | -
transport_L-tryptophan | H2O [cytoplasm] + ATP [cytoplasm] + L-Tryptophan [extracellular] -> ADP [cytoplasm] + H+ [cytoplasm] + phosphate [cytoplasm] + L-tryptophan [cytoplasm] | several | - | - | -
transport_L-tyrosine | H2O [cytoplasm] + ATP [cytoplasm] + L-Tyrosine [extracellular] -> ADP [cytoplasm] + L-tyrosine [cytoplasm] + H+ [cytoplasm] + phosphate [cytoplasm] | several | - | - | -
transport_L-valine | H2O [cytoplasm] + ATP [cytoplasm] + L-Valine [extracellular] -> L-valine [cytoplasm] + ADP [cytoplasm] + H+ [cytoplasm] + phosphate [cytoplasm] | several | - | - | -
transport_guanine | H+ [extracellular] + Guanine [extracellular] <-> H+ [cytoplasm] + guanine [cytoplasm] | several | - | - | -
transport_uracil | H+ [extracellular] + Uracil [extracellular] <-> uracil [cytoplasm] + H+ [cytoplasm] | several | - | - | -
transport_adenine | H+ [extracellular] + Adenine [extracellular] <-> H+ [cytoplasm] + adenine [cytoplasm] | several | - | - | -
transport_thymine | H+ [extracellular] + Thymine [extracellular] <-> thymine [cytoplasm] + H+ [cytoplasm] | several | - | - | -
transport_cytidine | H+ [extracellular] + Cytidine [extracellular] <-> H+ [cytoplasm] + cytidine [cytoplasm] | several | - | - | -
transport_deoxycytidine | H+ [extracellular] + Deoxycytidine [extracellular] <-> 2'-deoxycytidine [cytoplasm] + H+ [cytoplasm] | several | - | - | -
transport_phosphate_in | H2O [cytoplasm] + ATP [cytoplasm] + Phosphate [extracellular] -> ADP [cytoplasm] + H+ [cytoplasm] + 2 phosphate [cytoplasm] | several | - | - | -
transport_acetate | acetate [cytoplasm] + H+ [cytoplasm] -> H+ [extracellular] + Acetate [extracellular] | several | - | - | -
transport_pyruvate | Pyruvate [extracellular] -> pyruvate [cytoplasm] | several | - | - | -
transport_CARBONDIOXIDE | CO2 [cytoplasm] <-> CARBONDIOXIDE [extracellular] | several | - | - | -
transport_WATER | H2O [cytoplasm] <-> H2O [extracellular] | several | - | - | -
transport_OXYGENMOLECULE | oxygen [cytoplasm] <-> OXYGENMOLECULE [extracellular] | several | - | - | -
transport_AMMONIA | ammonia [cytoplasm] <-> AMMONIA [extracellular] | several | - | - | -
transport_Riboflavin | Riboflavin [extracellular] -> riboflavin [cytoplasm] | several | - | - | -
transport_H2O2 | hydrogen peroxide [cytoplasm] -> HYDROGENPEROXIDE [extracellular] | several | - | - | -
transport_FA | LongChainFattyAcids [cytoplasm] <-> LongChainFattyAcids [extracellular] | several | - | - | -
transport_panthetheine | 4'-phosphopantetheine [cytoplasm] <-> PANTETHEINEP [extracellular] | several | - | - | -
transport_PHOSPHATIDYL_CHOLINE | PHOSPHATIDYL [cytoplasm] <-> PHOSPHATIDYL [extracellular] | several | - | - | -
transport_MYO_INOSITOL | myo-inositol [cytoplasm] <-> MYOINOSITOL [extracellular] | several | - | - | -
transport_phosphate_out | phosphate [cytoplasm] -> Phosphate [extracellular] | several | - | - | -
transport_niacine | Niacin [extracellular] -> nicotinate [cytoplasm] | several | - | - | -

Genes: G18KM-1248, G18KM-900, G18KM-899, G18KM-1234, G18KM-1235, G18KM-901, G18KM-902, G18KM-903, G18KM-904, G18KM-905, G18KM-906, G18KM-1367, G18KM-1368, G18KM-1369, G18KM-1362, G18KM-1363, G18KM-1364, G18KM-729, G18KM-731, G18KM-1008, G18KM-1009, G18KM-1010, G18KM-1352, G18KM-786, G18KM-785, G18KM-1095, G18KM-1096